# Methalthiazide (USAN)
KEGG drug D04976

## Properties
- Formula: C12H16ClN3O4S3
- Exact mass: 396.9991
- Mol weight: 397.93

## Efficacy
- Antihypertensive, Diuretic

## Class
- Cardiovascular agent
- DG03231  Antihypertensive
- DG01749  Thiazide diuretic
- DG01690  Sulfonamide diuretic
- DG01749  Thiazide diuretic

## Classification
- Drug groups > Cardiovascular agent > DG03231  Antihypertensive > DG01749  Thiazide diuretic
- Drug groups > Cardiovascular agent > DG01690  Sulfonamide diuretic > DG01749  Thiazide diuretic

## Comment
- Thiazides

## Cross-references
- CAS: 5611-64-3
- PubChem: 47206709
- LigandBox: D04976
- NIKKAJI: J8.027F
